Organism: Homo sapiens
Source: HumanCellMap, localization

Members (406):
- AASS, ABCB10, ABCB7, ABHD10, ACAD9, ACADM, ACADSB, ACADVL, ACAT1, ACO2, ACOT1, ACOT2, ACOT9, ACSF3, ACSS1, ADCK2, AFG3L2, AGK, AIFM1, AK2, AK3, AK4, AKAP1, ALAS1, ALDH18A1, ALDH1B1, ALDH1L2, ALDH2, ALDH7A1, ALDH9A1, ANGEL2, APOO, APOOL, ARL2, ATAD3A, ATAD3B, ATP5F1A, ATP5F1B, ATP5IF1, ATP5ME, ATP5PB, ATP5PF, ATPAF1, BCKDHA, BCKDK, BCS1L, BID, C1QBP, C8orf82, CABYR
- CARS2, CDK5RAP1, CHCHD3, CHCHD4, CHCHD6, CKMT1A, CLPB, CLPP, CLPX, CLUH, CMC4, COA7, COQ3, COQ5, COQ6, COQ8A, COX11, COX15, COX16, COX19, COX4I1, COX5A, COX5B, COX6B1, COX6C, COX7A2L, CPOX, CRAT, CYC1, CYCS, DAP3, DARS2, DBT, DCXR, DDX28, DHTKD1, DHX30, DIABLO, DLAT, DLD, DLST, DNAJA3, DNAJC11, DNAJC30, EARS2, ECH1, ECHS1, ECSIT, EIF4A2, ELAC2
- ENDOG, ERAL1, ETFA, ETFB, ETFRF1, EXOG, FAM136A, FAM162A, FASTKD1, FASTKD2, FASTKD3, FASTKD5, FDX1, FECH, FLAD1, FOXRED1, GARS1, GATB, GCDH, GFER, GFM1, GFM2, GHITM, GLRX5, GLS, GLUD1, GPD2, GRPEL1, GRSF1, GTPBP10, GTPBP3, GTPBP6, GUF1, HADH, HADHA, HARS2, HAX1, HCCS, HDHD5, HIBCH, HIGD2A, HINT2, HSD17B10, HSDL2, HSPA9, HSPD1, HSPE1, IARS2, IBA57, IDH2
- IDH3B, IMMP1L, IMMT, ISCU, KARS1, KGD4, KIAA1191, KIF4B, LACTB, LARS2, LETM1, LIAS, LONP1, LRPPRC, LYPLAL1, LYRM2, LYRM4, LYRM7, MAIP1, MCCC2, MDH2, ME2, MED10, METTL15, METTL8, MGME1, MICU1, MICU2, MICU3, MIX23, MMAB, MPC2, MRM3, MRPL10, MRPL12, MRPL19, MRPL20, MRPL21, MRPL22, MRPL24, MRPL37, MRPL40, MRPL41, MRPL42, MRPL43, MRPL44, MRPL45, MRPL46, MRPL48, MRPL50
- MRPL55, MRPL58, MRPS11, MRPS14, MRPS15, MRPS16, MRPS17, MRPS18B, MRPS2, MRPS22, MRPS23, MRPS24, MRPS25, MRPS26, MRPS27, MRPS28, MRPS31, MRPS34, MRPS35, MRPS5, MRPS6, MRPS7, MRPS9, MRRF, MTERF3, MTHFD1L, MTHFD2, MTIF2, MTNAP1, MTO1, MTPAP, MTRES1, MTRF1L, MTX2, MYCBP2, NAA50, NARS2, NDUFA10, NDUFA12, NDUFA13, NDUFA2, NDUFA4, NDUFA5, NDUFA6, NDUFA8, NDUFA9, NDUFAF1, NDUFAF2, NDUFAF3, NDUFAF4
- NDUFAF5, NDUFAF7, NDUFB10, NDUFB11, NDUFB5, NDUFB8, NDUFB9, NDUFS1, NDUFS2, NDUFS3, NDUFS4, NDUFS6, NDUFS7, NDUFS8, NDUFV1, NDUFV2, NDUFV3, NFS1, NFU1, NGRN, NIPSNAP1, NME4, NNT, NOA1, NT5DC2, NUBPL, NUDT8, OAT, OCIAD2, OGDH, OMA1, OPA1, OPA3, OXA1L, OXCT1, OXSM, PARL, PCK2, PDE12, PDHA1, PDHB, PDHX, PDK1, PDK2, PDK3, PDP1, PDPR, PDSS1, PGAM5, PHB1
- PHB2, PITRM1, PLGRKT, PMPCA, PNKD, PNPLA8, PNPT1, POLDIP2, POLG, POLRMT, POTEE, PPA2, PPIF, PRDX3, PREPL, PRORP, PSMG1, PTAR1, PTCD3, PTGES2, PTPMT1, PUS1, PYCR1, PYCR2, QRSL1, QTRT2, RARS2, RBFA, RPUSD4, RTN4IP1, SAMM50, SARS2, SCO1, SCO2, SDHA, SDHAF3, SDHB, SERAC1, SFXN2, SFXN4, SHMT2, SIRT3, SLC25A12, SLC25A13, SLC25A24, SLC25A25, SLC30A9, SMIM12, SMIM20, SPATA20
- SPRYD4, SSBP1, STARD7, STOML2, SUCLA2, SUCLG2, SUOX, SUPV3L1, TACO1, TARS2, TBRG4, TCAIM, TDRP, TEFM, TFAM, TFB2M, THEM4, THG1L, THNSL1, TIMM13, TIMM17B, TIMM23, TIMM29, TIMM44, TIMM50, TIMM8A, TIMM8B, TIMMDC1, TMEM126A, TMEM126B, TMEM242, TMEM65, TMLHE, TOP3A, TRAP1, TRIAP1, TRIT1, TRMT1, TRMT10C, TRMT11, TRMT2B, TRMT5, TRMT61B, TSFM, TTC19, TWNK, UQCC1, UQCC3, UQCC6, UQCRB
- UQCRFS1, VARS2, VWA8, WARS2, YARS2, YME1L1

Category: mitochondrial inner membrane